# AAur_0050 - Micrococcineae

Organism: Micrococcineae
Source: RegPrecise 3
Regulator type: Transcription factor
Genomes: Brevibacterium linens BL2 (1 genes); Arthrobacter aurescens TC1 (5 genes); Arthrobacter sp. FB24 (7 genes); Janibacter sp. HTCC2649 (5 genes); Kocuria rhizophila DC2201 (4 genes); Arthrobacter chlorophenolicus A6 (5 genes); Kytococcus sedentarius DSM 20547 (4 genes)
Most common sites: GATTGTTGAACAATC, GATTGTTCAACAATC, AAGCGTTAGACAATC, GATTGTTCAACAAGA, GATTGTTCAACAGTT, GATTGTTCAACGATC

Regulated gene orthologs, most conserved first:
- AAur_0050 (Transcriptional regulator, GntR family): 6 of 7 genomes (BlinB01001258, AAur_0050, Arth_0092, JNB_14183, KRH_21150, Achl_0178)
- COG1540 (Uncharacterized proteins, homologs of lactam utilization protein B): 6 of 7 genomes (AAur_0051, Arth_0093, JNB_14193, KRH_21120, Achl_0177, Ksed_00400)
- alhB (Putative allophanate hydrolase 2, subunit 1 (EC 3.5.1.54)): 5 of 7 genomes (AAur_0053, Arth_0095, JNB_14203, KRH_21130, Ksed_00380)
- COG2814 (Major facilitator superfamily transporter): 4 of 7 genomes (AAur_0052, Arth_3577, JNB_14188, Achl_0176)
- alhC (Urea carboxylase (EC 6.3.4.6)): 4 of 7 genomes (AAur_0054, Arth_0096, KRH_21140, Achl_0174)
- alhA (Putative allophanate hydrolase 2, subunit 1 (EC 3.5.1.54)): 2 of 7 genomes (JNB_14198, Ksed_00390)
- COG4336 (hypothetical protein possibly connected to lactam utilization and allophanate hydrolase): 1 of 7 genomes (Arth_3576)
- alhAB (Putative allophanate hydrolase 2, subunits 1 and 2 fusion (EC 3.5.1.54)): 1 of 7 genomes (Achl_0175)
- COG1914 (Mn2+ and Fe2+ transporters of the NRAMP family): 1 of 7 genomes (Ksed_00410)

Regulator family: GntR/Others
